Compound: Shikodonin
KEGG compound C09184

Properties:
- Formula: C20H26O6
- Exact mass: 362.1729
- Mol weight: 362.42

Classification:
- Phytochemical compounds > Terpenoids > Diterpenoids (C20) > Kaurenes

Cross-references:
- CAS: 66548-00-3
- PubChem: 11376
- ChEBI: 9135
- KNApSAcK: C00003481
- NIKKAJI: J20.509E
